Additional chemotaxis signal transduction and regulatory proteins

Organism: Bacillus subtilis 168
Source: SubtiWiki functional category

Parent categories: Lifestyles > Exponential and early post-exponential lifestyles > Motility and chemotaxis > Signal transduction in motility and chemotaxis

Genes and their functions:
- csrA (BSU_35370): control of hag translation
   product: RNA chaperone, motility regulator
   reaction: csrA binds the hag mRNA to inhibit translation [PMID 21895793]; binds sr1 RNA and ahrC mRNA to promote their base pairing and to control arginine metabolism [PMID 31043113]
   effectors: csrA is sequestered by interaction with fliW (the two proteins form a conserved module in many bacteria) [PMID 21895793, 27516547]
   localization: cytoplasm (according to UniProt)
- epr (BSU_38400): protein degradation
   product: minor extracellular serine protease
   localization: extracellular (signal peptide) [PMID 18957862]
- epsE (BSU_34330): biofilm formation
   product: glycosyltransferase, inhibitor of motility
   reaction: arrests flagellar rotation in a manner similar to that of a clutch, by disengaging motor force-generating elements in cells embedded in the biofilm matrix, separates the cytoplasmic fliG motor from the motA-motB stator [PMID 18566286]; biosynthesis of extracellular polysaccharides [PMID 21170308]
   modification: phosphorylated by epsB on a Tyr residue [PMID 25085422]
   localization: cell membrane, forms spots at flagellar basal bodies [PMID 18566286]
- flgM (BSU_35430): control of sigD activity
   product: anti-sigD
   localization: secreted and extracellularly degraded by the proteases epr and wprA [PMID 25313396]; secretion of FlgM requires the fliF/fliG basal body proteins, the flagellar type III export apparatus components fliO, fliP, fliQ, fliR, flhA, and flhB, and the substrate specificity switch regulator fliK [PMID 25313396]
- fliY (BSU_16320): movement and chemotaxis
   product: flagellar C ring protein
   reaction: dephosphorylation of cheY-P [PMID 30455280]
   modification: phosphorylated on Arg-251 [PMID 22517742]
   localization: cell membrane (according to UniProt)
- lonA (BSU_28200): protein quality control, control of swarming motility
   product: class III heat-shock ATP-dependent protease
   reaction: Hydrolysis of proteins in presence of ATP (according to UniProt); inhibits swarming motility by preventing accumulation of SwrA in liquid medium [PMID 25538299]
   localization: coincident with the nucleoid during normal growth and localized to the forespore during development [PMID 18689473]
- luxS (BSU_30670): methionine salvage
   product: S-ribosylhomocysteine lyase
   EC: 4.4.1.21
   reaction: S-(5-deoxy-D-ribos-5-yl)-L-homocysteine => (S)-4,5-dihydroxypentane-2,3-dione + L-homocysteine (according to UniProt)
   effectors: subject to feedback inhibition [PMID 19258532]
- motI (BSU_22910): control of motA activity
   product: c-di-GMP receptor protein
   cofactors: c-di-GMP [PMID 22821967]
   effectors: binding of c-di-GMP stimulates the inhibitory interaction with motA [PMID 22821967]
   localization: forms motA-dependent spots at the membrane [PMID 29196522]
- pdeH (BSU_31740): degradation of c-di-GMP
   product: c-di-GMP degrading phosphodiesterase
   EC: 3.1.3.71
   reaction: degradation of c-di-GMP [PMID 23893111]
- rho (BSU_37080): transcriptional termination
   product: transcriptional termination protein
   reaction: binds to RNA sites (rut sites) to facilitate transcription termination (see Table S4 of Delaleau et al. for a list of all 600 rut sites) [PMID 40808302]; prevents the formation of antiterminator-like RNA structures that could otherwise compete with the terminator hairpin [PMID 36154805]
- sigD (BSU_16470): regulation of flagella, motility, chemotaxis and autolysis
   product: RNA polymerase sigma factor SigD
   effectors: interaction with flgM inhibits SigD activity [PMID 10207036]
- smiA (BSU_35319): control of swarming motility
   product: adaptor protein for lonA-mediated degradation of swrA
- swrA (BSU_35230): control of degU activity
   product: swarming motility protein
   reaction: interacts with the N-terminal domain of degU to control the activity of degU [PMID 22496484]
   localization: cytoplasm (according to Swiss-Prot)
- swrAA/2 (BSU_35239): essential for swarming differentiation on solid surfaces
   product: swarming motility protein
- swrB (BSU_16480): control of sigD activity
   localization: membrane-proximal (Spotty) [PMID 16479537]; membrane [PMID 26244495]; localizes as puncta at the membrane in numbers fewer than that of flagellar basal bodies [PMID 34124944]
- swrD (BSU_16299): swarming
   product: swarming protein
